Pathway figure: Map of arachidonic acid (AA) cascade
Paper: The target of arachidonic acid pathway is a new anticancer strategy for human prostate cancer. Masahide Matsuyama, et al. Biologics. 2008 Dec;2(4):725-732. PMC2727910, F1
Candidate Homo sapiens genes, from OCR of the figure and alias matching: MT-CO1, LTA, LTB, PGD

Caption: Map of arachidonic acid (AA) cascade. Cyclooxygenase (COX) is the first enzyme in the pathway for producing prostaglandin (PG) and thromboxane (Tx) from arachidonic acid. COX-1 is present in most tissues and involved in the physiological production of PGs for maintaining normal homeostasis. COX-2, which is induced by mitogens, cytokines, and growth factors, is primarily responsible for PGs produced in inflammatory sites. Lipoxygenase (LOX) is the first enzyme in the pathway for producing leukotrien (LT) from arachidonic acid. Isoenzymes of LOX include 5-LOX, 12-LOX, and two 15-LOX isoforms (15-LOX-1, 15-LOX-2).
